# PPP4C
Organism: Homo sapiens

Complexes listed under this subunit:
- HT_DM_Cluster202: PPP4C, THEM6, PPP4R2 [Compleat; PMID 22036573]
- HT_SC_Cluster98: SUPT5H, PPP4C, PTPA, PPP4R3B, PPP4R3A [Compleat]
- histone H2A phosphatase complex: PPP4C, PPP4R3B, PPP4R3A [Compleat; PMID 16299494]
- PPP4C-PPP4R4 protein phosphatase 4 complex: PPP4C, PPP4R4 [ComplexPortal; PMID 14755292]
- PPP4C-PPP4R1 protein phosphatase 4 complex: PPP4C, PPP4R1 [ComplexPortal, SPIKE; PMID 14755292]
- PPP4C-PPP4R2-Gemin3-Gemin4 complex: GEMIN4, PPP4C, PPP4R2, DDX20 [CORUM, Compleat; PMID 12668731]
- Protein phosphatase 4 complex: PPP4C, PPP4R2 [CORUM, Compleat, ComplexPortal; PMID 10769191, 14755292]
- PPP4C-PPP4R2-PPP4R3B protein phosphatase 4 complex: PPP4C, PPP4R3B, PPP4R2 [ComplexPortal, hu.MAP2; PMID 14755292]
- PPP4C-PPP4R2-PPP4R3A protein phosphatase 4 complex: PPP4C, PPP4R3A, PPP4R2 [ComplexPortal, hu.MAP2; PMID 14755292]